MNXR172547: reaction in the MetaNetX namespace

Reaction: CDP-dimethylethanolamine (MNXM1099998) + 1,2-Diacyl-sn-glycerol (MNXM738563) = CMP (MNXM1103302) + phosphatidyl-N,N-dimethylethanolamine (MNXM739987)
Not balanced or not checked.
Compounds:
- CDP-dimethylethanolamine (MNXM1099998; sabiorkM:30578)
- 1,2-Diacyl-sn-glycerol (MNXM738563; sabiorkM:2130), C5H6O5*2, charge 0, SMILES [*]C(=O)OCC(CO)OC([*])=O
- CMP (MNXM1103302; chebi:60377), C9H12N3O8P, charge -2, SMILES NC1=NC(=O)N([C@@H]2O[C@H](COP(=O)([O-])[O-])[C@@H](O)[C@H]2O)C=C1
- phosphatidyl-N,N-dimethylethanolamine (MNXM739987; chebi:17152), C9H16NO8P*2, charge 0, SMILES [*]C(=O)OCC(COP(=O)(O)OCCN(C)C)OC([*])=O
EC numbers: 2.7.8

The same reaction in each source database:
- SABIO-RK 14714: 1,2-Diacyl-sn-glycerol + CDP-dimethylethanolamine = CMP + Phosphatidyl-N-dimethylethanolamine
